Curated chemical-gene interactions, Comparative Toxicogenomics Database
Organism: Rattus norvegicus

The compound results in increased expression of:
- Acox1, Crat (PMID 17178630)

The compound results in increased expression of mRNA:
- Cyp4a1 (PMID 17178630)

Compound: ertiprotafib (MeSH C498182)
